Target: hsa-miR-454-3p;hsa-miR-454
Organism: Homo sapiens
Identifier: MIMAT0003885

Regulation collected from pathway and interaction resources:
HIF1A (Hypoxia-inducible factor 1-alpha) induces transcription of hsa-miR-454-3p;hsa-miR-454 [TransmiR; PMID 26460070]
POU5F1 (POU domain, class 5, transcription factor 1) induces transcription of hsa-miR-454-3p;hsa-miR-454 [TransmiR; PMID 24960162]
PPARA (Peroxisome proliferator-activated receptor alpha) induces transcription of hsa-miR-454-3p;hsa-miR-454 [TransmiR; PMID 26460070]